A drug

## Properties
  Formula: C15H10I4NO4. Na
  Exact mass: 798.6686
  Mol weight: 798.85

## Efficacy
  Replenisher (thyroid hormone)

## Targets
  NR1A (THR)

## Pathways of the targets
  Neuroactive ligand-receptor interaction (hsa04080)
  Thyroid hormone signaling pathway (hsa04919)

## Class
  Hormonal agent
  DG01953  Thyroid preparation
  DG01608  Thyroid hormone replenisher

Name of this drug: Levothyroxine sodium (INN)
KEGG drug D11113
Also called: Levothyroxine sodium anhydrous

## Classification
  Anatomical Therapeutic Chemical (ATC) classification > H SYSTEMIC HORMONAL PREPARATIONS, EXCL. SEX HORMONES AND INSULINS > H03 THYROID THERAPY > H03A THYROID PREPARATIONS > H03AA Thyroid hormones > H03AA01 Levothyroxine sodium
  USP drug classification > Hormonal Agents, Stimulant/Replacement/Modifying (Thyroid) > Levothyroxine
  Drug groups > Hormonal agent > DG01953  Thyroid preparation > DG01608  Thyroid hormone replenisher > DG00510  Levothyroxine
  Target-based classification of drugs > Nuclear receptors > Thyroid hormone like receptors > Thyroid hormone receptor (THR) > NR1A (THR)

## Comment
  Treatment of myxedema coma
  Same as: C08212
  ATC code: H03AA01
  Chemical structure group: DG00510
  Product (DG00510): D01010<JP/US> D11113<US>

## Cross-references
  CAS: 55-03-8
  PubChem: 376219037
